daidzein conjugates interconversion

Organisms with evidence: not recorded in this copy
Source: MetaCyc

Identifier: PWY-2343
Synonyms: daidzein conjugate pool
Pathway class: Isoflavonoid Phytoalexin Biosynthesis; Isoflavonoid Biosynthesis; Metabolite Interconversion
Linked pathways: daidzein -> isoflavonoid biosynthesis I
Expected taxonomic range: Fabaceae
Expected taxonomic range: Fabaceae

Steps:
1. daidzin + malonyl-CoA => malonyldaidzin + coenzyme A (EC 2.3.1.115; RXN-3585)
   enzyme: isoflavone-7-O-glucoside-6''-O-malonyltransferase, gene not recorded
   follows step 2, 4
2. malonyldaidzin + H2O => H+ + malonate + daidzin (RXN-3588)
   enzyme: isoflavone-7-O-glucoside-6''-O-malonate malonylesterase, gene not recorded; activated by D-threo-isocitrate, (S)-malate, succinate, citrate; inhibited by p-hydroxymercuribenzoate, Hg2+
3. daidzin + H2O => daidzein + D-glucopyranose (EC 3.2.1.62; RXN-3591)
   enzyme: isoflavone-7-O-glucoside β-glucosidase, gene not recorded; inhibited by Hg2+
   follows step 4
4. UDP-α-D-glucose + daidzein => H+ + daidzin + UDP (EC 2.4.1.170; RXN-3584)
   enzyme: isoflavone-7-O-glucosyltransferase, gene not recorded
